DTTP biosynthesis in Flavobacterium johnsoniae (strain ATCC 17061 / DSM 2064 / JCM 8514 / BCRC 14874 / CCUG 350202 / NBRC 14942 / NCIMB 11054 / UW101) (Cytophaga johnsonae)

Class: Pyrimidine metabolism

Member: Thymidylate synthase, gene thyA (Fjoh_1471), UniProt A5FJV8, EC 2.1.1.45
  dUMP + (6R)-5,10-methylene-5,6,7,8-tetrahydrofolate = 7,8-dihydrofolate + dTMP [RHEA:12104]
  Location: Cytoplasm
  Function: Catalyzes the reductive methylation of 2'-deoxyuridine-5'-monophosphate (dUMP) to 2'-deoxythymidine-5'-monophosphate (dTMP) while utilizing 5,10-methylenetetrahydrofolate (mTHF) as the methyl donor and reductant in the reaction, yielding dihydrofolate (DHF) as a by-product. This enzymatic reaction provides an intracellular de novo source of dTMP, an essential precursor for DNA biosynthesis.
  Evidence for the pathway: by sequence model
